Drug group: Brensocatib
KEGG drug group DG03287

Class:
* Metabolizing enzyme substrate
* DG02918  CYP2C8 substrate
* DG01644  CYP2D6 substrate
* DG01633  CYP3A/CYP3A4 substrate
* DG02913  CYP3A4 substrate

Members:
* D12120  Brensocatib (USAN/INN)
* D12746  Brensocatib hydrate (JAN)  <JP/US>
